EC 2.5.1.127: caldopentamine synthase

Other names: long-chain polyamine synthase
Class: Transferases (EC 2.-.-.-) > Transferring alkyl or aryl groups, other than methyl groups (EC 2.5.-.-) > Transferring alkyl or aryl groups, other than methyl groups (EC 2.5.1.-)
Reaction catalysed:
- norspermine + S-adenosyl 3-(methylsulfanyl)propylamine = caldopentamine + S-methyl-5'-thioadenosine + 2 H(+)
Rhea reactions: norspermine + S-adenosyl 3-(methylsulfanyl)propylamine = caldopentamine + S-methyl-5'-thioadenosine + 2 H(+) (RHEA:42868)
Comments:
- The enzyme, characterized from the thermophilic archaeon Hyperthermus butylicus, can also synthesize norspermine from norspermidine and thermospermine from spermidine (with lower activity).
- The long-chain polyamines stabilize double-stranded DNA at high temperatures.
- In contrast to EC 2.5.1.23 and EC 2.5.1.126, this enzyme shows no activity with propane-1,3-diamine.

Swiss-Prot proteins (1 in 1 organisms):
- Hyperthermus butylicus (strain DSM 5456 / JCM 9403 / PLM1-5): speE1 (A2BIX4)
